4-Hydroxy-1-(3-pyridinyl)-1-butanone (Homo sapiens): relations recorded in Comparative Toxicogenomics Database

4-Hydroxy-1-(3-pyridinyl)-1-butanone is produced from 4-(N-nitrosomethylamino)-1-(3-pyridyl)butan-1-one; N'-Nitrosonornicotine.